Relations of Homo sapiens LINC02068 in Comparative Toxicogenomics Database, through Pathway Commons

LINC02068 is affected by 4,4'-sulfonyldiphenol [PMID 30616060].